# adrenomedullin
Type: peptide

Targets:
1. ACKR3 [Ackr3] (agonist; pEC50 7.0; rat; Dose dependant increase of cAMP; PMID 8554605)
2. ACKR5 [Ackr5] (agonist, partial agonist; pEC50 8.1; rat; PMID 7592696)
3. AM1 receptor [Calcrl|Ramp2] (agonist, full agonist; pIC50 8.0; mouse; PMID 14609735)
4. AM1 receptor [Calcrl|Ramp2] (agonist, full agonist; pIC50 8.7-9.3; rat; PMID 10854696, 10342881, 10767413, 11556887)
5. AM2 receptor [Calcrl|Ramp3] (agonist, full agonist; pIC50 8.2; mouse; PMID 14609735)
6. AM2 receptor [Calcrl|Ramp3] (agonist, full agonist; pIC50 8.2; rat; PMID 10854696)
7. CGRP receptor [Calcrl|Ramp1] (agonist, full agonist; pIC50 6.8-8.8; rat; PMID 10854696, 11556887)
8. CGRP receptor [Calcrl|Ramp1] (agonist, full agonist; pIC50 7.6; mouse; PMID 14609735)